A lipid-related gene of Arabidopsis thaliana (LIPID MAPS Proteome Database).

EC Number: 3.1.1.-
Similarity: Belongs to the 'GDSL' lipolytic enzyme family. {ECO:0000305}.
Subcellular Location: Secreted {ECO:0000305}.
BioCyc pathways: triacylglycerol degradation
GO function: lipase activity (IEA)
GO process: lipid catabolic process (IEA)
GO component: extracellular region (IEA)
Domains: Lipase, GDSL; Lipase, GDSL, active site

Together, these records describe AT1G59406, GDSL esterase/lipase (Arabidopsis thaliana).